# Dolichyl D-glucosyl phosphate
KEGG glycan G10618
Also called: (Glc)1 (P-Dol)1

Properties:
Mass: 162.1 (P-Dol)
Composition: (Glc)1 (P-Dol)1

Reactions:
Dolichyl D-glucosyl phosphate + G00007 <=> Dolichyl phosphate + G10598 (R06262, EC 2.4.1.267)
Dolichyl D-glucosyl phosphate + G10598 <=> Dolichyl phosphate + G10599 (R06263, EC 2.4.1.265)
Dolichyl D-glucosyl phosphate + G10599 <=> Dolichyl phosphate + G00008 (R06264, EC 2.4.1.256, 2.4.1.-)

Comment:
Same as: C01246

Cross-references:
GlyTouCan: G71142DF
